MNXR166145: aldehyde oxygenase (deformylating)

Reaction: formate (MNXM39) + 2 NADP(+) (MNXM5) + a long-chain alkane (MNXM728966) + H2O (WATER) = a long-chain fatty aldehyde (MNXM726974) + O2 (MNXM735438) + 2 NADPH (MNXM738702)
Not balanced or not checked.
Compounds:
- formate (MNXM39; chebi:15740), CHO2, charge -1, SMILES [H]C(=O)[O-]
- NADP(+) (MNXM5; chebi:58349), C21H25N7O17P3, charge -3, SMILES NC(=O)C1=CC=C[N+]([C@@H]2O[C@H](COP(=O)([O-])OP(=O)([O-])OC[C@H]3O[C@@H](N4C=NC5=C4N=CN=C5N)[C@H](OP(=O)([O-])[O-])[C@@H]3O)[C@@H](O)[C@H]2O)=C1
- a long-chain alkane (MNXM728966; chebi:83563), H4*, charge 0, SMILES [H][*]([H])([H])[H]
- H2O (WATER; mnx:WATER), H2O, charge 0, SMILES [H]O[H]
- a long-chain fatty aldehyde (MNXM726974; chebi:17176), CHO*, charge 0, SMILES [*]C=O
- O2 (MNXM735438; chebi:15379), O2, charge 0, SMILES O=O
- NADPH (MNXM738702; chebi:57783), C21H26N7O17P3, charge -4, SMILES NC(=O)C1=CN([C@@H]2O[C@H](COP(=O)([O-])OP(=O)([O-])OC[C@H]3O[C@@H](N4C=NC5=C4N=CN=C5N)[C@H](OP(=O)([O-])[O-])[C@@H]3O)[C@@H](O)[C@H]2O)C=CC1
EC numbers: 4.1.99.5 (aldehyde oxygenase (deformylating))

The same reaction in each source database:
- Rhea 21440: a long-chain fatty aldehyde + 2 NADPH + O2 + H(+) = a long-chain alkane + formate + 2 NADP(+) + H2O
